Unraveling the Genomic-Epigenomic Interaction Landscape in Triple Negative and Non-Triple Negative Breast Cancer
Unraveling the Genomic-Epigenomic Interaction Landscape in Triple Negative and Non-Triple Negative Breast Cancer. Jiande Wu, et al. Cancers (Basel). 2020 Jun;12(6):1559. PMC7352267, F1

Project design and integrated analysis workflow integrating somatic mutation, DNA methylation and gene expression data leveraged with network, pathway and functional analysis to unravel the genomic-epigenomic interaction landscape in triple negative breast cancer (TNBC) and non-triple negative breast cancer (non-TNBC). DM indicates differentially methylated, DE indicates differentially expressed.
